niddamycin polyketide synthase 2
KEGG ortholog K20786
Symbol: nidA2

Pathways
Type I polyketide structures (map01052)

Functional classification
KEGG Orthology (KO) > Brite Hierarchies > Protein families: metabolism > Polyketide biosynthesis proteins
Polyketide biosynthesis proteins > Polyketide synthase (PKS) > Modular type I PKS > cis-AT PKS > Niddamycin PKS

References
Kakavas SJ et al. Identification and characterization of the niddamycin polyketide synthase genes from Streptomyces caelestis. J Bacteriol 179:7515-22 (1997) PMID:9393718
